# triacyl-sn-glycerol

SwissLipids class SLM:000000353.
Abbreviation: TAG
Synonyms: 1,2,3-triacyl-sn-glycerol
Parent class: Triacylglycerol
Formula: C6H5O6R3
SMILES: [*]C(=O)OC[C@H](COC([*])=O)OC([*])=O
ChEBI: CHEBI:64615
Lipid structures in the class: 132652
PMIDs: 15897609, 16478722, 21454566

1 triacyl-sn-glycerol => 1 triacyl-sn-glycerol (RHEA:39012), catalysed by MTTP (Homo sapiens), MTTP (Bos taurus), Mttp (Rattus norvegicus)
Proteins acting on it or on its members in Homo sapiens (Human): MTTP (Microsomal triglyceride transfer protein large subunit)
Proteins acting on it or on its members in Bos taurus (Bovine): MTTP (Microsomal triglyceride transfer protein large subunit)
Proteins acting on it or on its members in Rattus norvegicus (Rat): Mttp (Microsomal triglyceride transfer protein large subunit)